Aryl-beta-D-Glucosides (cpd22403) in ModelSEED biochemistry

formula C12H11O6R5, charge 0; SMILES *c1c(*)c(*)c(O[C@@H]2O[C@H](CO)[C@@H](O)[C@@H](O)[C@H]2O)c(*)c1*

Synonyms: an aryl beta-D-glucoside

MetaCyc Aryl-beta-D-Glucosides

Formed in:
- Aryl-Alcohol + UDP-GLUCOSE <=> UDP + Aryl-beta-D-Glucosides (rxn20535, EC 2.4.1.35)
- UDP-glucose + Phenols <=> UDP + H+ + Aryl-beta-D-Glucosides (rxn45627)